CCDC59 (coiled-coil domain containing 59)
Signalling relations curated in SPIKE. Organism: Homo sapiens.

Interacts with: VHL (Y2H) [PMID 17145710, 17353931]; ATG12 (Y2H) [PMID 17145710, 17353931]; MAGED1 (Y2H) [PMID 17145710, 17353931]; TSC22D1 (Y2H) [PMID 17145710, 17353931]; DEDD (Y2H) [PMID 17145710, 17353931]; TRAF6 (Y2H) [PMID 17145710, 17353931]; NKX2-1 (Y2H) [PMID 11152647]; RNF167 (Y2H) [PMID 17145710, 17353931]; CDC20 (Y2H) [PMID 17145710, 17353931]; BRF2 (Y2H) [PMID 17145710, 17353931]; CASP4 (Y2H) [PMID 17145710]; PAK5 (Y2H) [PMID 17145710, 17353931]; MOB4 (Y2H) [PMID 17145710, 17353931]; ILK (Y2H) [PMID 17145710]; TNFRSF14 (Y2H) [PMID 17145710, 17353931]